Organism: Homo sapiens
Source: CollecTRI2
Regulator class: candidate transcription cofactor
Content: signed links from curated resources and from text mining of abstracts (ExTRI2); counts in brackets are statements of an increase or a decrease

Activated targets (136):
- CHEK1 (checkpoint kinase 1): ExTRI2 (5 up, 0 down); PMID 34168220, 34665271, 31904486
- CCND3 (cyclin D3): ExTRI2; PMID 17359372
- E2F1 (E2F transcription factor 1): ExTRI2 (2 up, 0 down); PMID 36803956
- IDH1 (isocitrate dehydrogenase (NADP(+)) 1): ExTRI2; PMID 25523507
- DLX1 (distal-less homeobox 1): ExTRI2 (2 up, 0 down); PMID 21357706
- IL2RB (interleukin 2 receptor subunit beta): ExTRI2; PMID 23722894
- HSPA4 (heat shock protein family A (Hsp70) member 4): ExTRI2; PMID 22150087
- KRAS (KRas proto-oncogene, GTPase): ExTRI2; PMID 23943874
- PRKDC (protein kinase, DNA-activated, catalytic subunit): ExTRI2; PMID 36682716
- JUN (Jun proto-oncogene, AP-1 transcription factor subunit): ExTRI2 (2 up, 0 down); PMID 16982329, 16838337
- BCL2L1 (BCL2 like 1): ExTRI2, SIGNOR (5 up, 1 down); PMID 15626738, 16410449, 35598030, 34298678, 19775300
- SLC29A1 (solute carrier family 29 member 1 (Augustine blood group)): ExTRI2; PMID 19853583
- FGF2 (fibroblast growth factor 2): ExTRI2; PMID 27671675
- PRAME (PRAME nuclear receptor transcriptional regulator): ExTRI2; PMID 22829124
- NRAS (NRAS proto-oncogene, GTPase): ExTRI2; PMID 23943874
- ACAT1 (acetyl-CoA acetyltransferase 1): ExTRI2; PMID 34289383
- LIN28A (lin-28 RNA binding posttranscriptional regulator A): ExTRI2; PMID 23079661
- ULK1 (unc-51 like autophagy activating kinase 1): ExTRI2; PMID 32393312
- RBP4 (retinol binding protein 4): ExTRI2; PMID 24129091
- FOXO3 (forkhead box O3): ExTRI2; PMID 37341821
- ADGRE5 (adhesion G protein-coupled receptor E5): ExTRI2; PMID 26462154
- EPHA8 (EPH receptor A8): ExTRI2; PMID 28727840
- ABCG2 (ATP binding cassette subfamily G member 2 (JR blood group)): ExTRI2 (2 up, 0 down); PMID 24030729, 23967177, 22778153
- LCK (LCK proto-oncogene, Src family tyrosine kinase): ExTRI2; PMID 30568173
- KIT (KIT proto-oncogene, receptor tyrosine kinase): ExTRI2; PMID 20031210, 27450971
- TNF (tumor necrosis factor): ExTRI2; PMID 35281004
- ADM (adrenomedullin): ExTRI2; PMID 34150648
- USO1 (USO1 vesicle transport factor): ExTRI2; PMID 9529123
- BCL2A1 (BCL2 related protein A1): ExTRI2; PMID 30568173
- CDC25A (cell division cycle 25A): ExTRI2 (4 up, 2 down); PMID 26515730, 32024878, 19934300, 19305144
- RAD51 (RAD51 recombinase): ExTRI2, SIGNOR (5 up, 0 down); PMID 15626738, 17066094, 34665271, 29784639
- CISH (cytokine inducible SH2 containing protein): SIGNOR (2 up, 0 down); PMID 15769897
- HSP90B1 (heat shock protein 90 beta family member 1): ExTRI2; PMID 29748445
- CTNNB1 (catenin beta 1): ExTRI2 (2 up, 1 down); PMID 21779446, 29463558, 24708856, 22126602
- MCL1 (MCL1 apoptosis regulator, BCL2 family member): ExTRI2 (12 up, 3 down); PMID 25826077, 18490735, 31515455, 34710737, 22829255, 24156425, 24735609, 35598030 and 3 more
- FZD4 (frizzled class receptor 4): ExTRI2, SIGNOR (4 up, 0 down); PMID 15650056
- PRDM16 (PR/SET domain 16): ExTRI2; PMID 35008106
- HLF (HLF transcription factor, PAR bZIP family member): ExTRI2; PMID 34876631
- FOXM1 (forkhead box M1): ExTRI2; PMID 24582753
- TYMS (thymidylate synthetase): ExTRI2; PMID 34665271
- SOCS2 (suppressor of cytokine signaling 2): ExTRI2, SIGNOR (2 up, 0 down); PMID 12468433, 24608088
- HSP90AA1 (heat shock protein 90 alpha family class A member 1): ExTRI2; PMID 22150087
- MTOR (mechanistic target of rapamycin kinase): ExTRI2 (2 up, 0 down); PMID 16305491, 21067588
- TP53 (tumor protein p53): ExTRI2 (2 up, 0 down); PMID 21487043, 37951217
- MIR221 (microRNA 221): ExTRI2; PMID 32308425
- MAPK1 (mitogen-activated protein kinase 1): ExTRI2 (2 up, 1 down); PMID 25665465, 23176524
- MYC (MYC proto-oncogene, bHLH transcription factor): ExTRI2 (8 up, 2 down); PMID 36078163, 25828893, 33254022, 17359372, 24525236, 29463558, 25053825, 30975912 and 4 more
- PRF1 (perforin 1): ExTRI2; PMID 17005013
- WT1 (WT1 transcription factor): ExTRI2 (3 up, 1 down); PMID 21269566, 22829124, 28830460, 36637581, 18785507, 35922444, 23542687
- HOXB3 (homeobox B3): ExTRI2; PMID 26482852
- BCAT1 (branched chain amino acid transaminase 1): ExTRI2 (2 up, 0 down); PMID 37621257
- DDIT3 (DNA damage inducible transcript 3): ExTRI2; PMID 33190441
- HMOX1 (heme oxygenase 1): ExTRI2; PMID 35453402
- STMN1 (stathmin 1): ExTRI2; PMID 29286103
- TXK (TXK tyrosine kinase): ExTRI2 (2 up, 0 down); PMID 12393674, 15574429
- PVR (PVR cell adhesion molecule): ExTRI2; PMID 34992684
- XRCC5 (X-ray repair cross complementing 5): SIGNOR (2 up, 0 down); PMID 21228325
- BRCA2 (BRCA2 DNA repair associated): ExTRI2; PMID 29784639
- SCD (stearoyl-CoA desaturase): ExTRI2; PMID 37012202
- PRTN3 (proteinase 3): ExTRI2; PMID 22829124
- BCL6 (BCL6 transcription repressor): ExTRI2; PMID 27103744
- KITLG (KIT ligand): ExTRI2; PMID 8555052
- MYCN (MYCN proto-oncogene, bHLH transcription factor): ExTRI2; PMID 37606386
- PIM2 (Pim-2 proto-oncogene, serine/threonine kinase): ExTRI2, SIGNOR (2 up, 0 down); PMID 15769897, 20215640, 25111583
- FLT3LG (fms related receptor tyrosine kinase 3 ligand): ExTRI2 (2 up, 0 down); PMID 31648336, 19830725
- MAPK14 (mitogen-activated protein kinase 14): ExTRI2; PMID 27458164
- FER (FER tyrosine kinase): ExTRI2; PMID 20111072
- EIF4B (eukaryotic translation initiation factor 4B): ExTRI2; PMID 31756944
- ID1 (inhibitor of DNA binding 1): ExTRI2, SIGNOR (4 up, 0 down); PMID 18559972, 19643984, 25766257, 29464028
- PTP4A3 (protein tyrosine phosphatase 4A3): ExTRI2 (2 up, 1 down); PMID 23929599, 21589872, 24737397
- STAT3 (signal transducer and activator of transcription 3): ExTRI2 (2 up, 0 down); PMID 16418395, 22110249
- BAK1 (BCL2 antagonist/killer 1): ExTRI2; PMID 37643957
- PIK3R1 (phosphoinositide-3-kinase regulatory subunit 1): ExTRI2; PMID 33373830
- S100A7A (S100 calcium binding protein A7A): ExTRI2; PMID 31919040
- WEE1 (WEE1 G2 checkpoint kinase): ExTRI2; PMID 34665271
- ATF4 (activating transcription factor 4): ExTRI2 (2 up, 0 down); PMID 29059168
- FGR (FGR proto-oncogene, Src family tyrosine kinase): ExTRI2; PMID 30568173
- STAT5A (signal transducer and activator of transcription 5A): ExTRI2 (24 up, 3 down); PMID 17356133, 12351406, 14504097, 15769897, 12010785, 24282218, 21802138, 10698507 and 22 more
- BRCA1 (BRCA1 DNA repair associated): ExTRI2; PMID 29784639
- PSMA3 (proteasome 20S subunit alpha 3): ExTRI2; PMID 37088992
- NECTIN2 (nectin cell adhesion molecule 2): ExTRI2; PMID 34992684
- NF1 (neurofibromin 1): ExTRI2; PMID 33375770
- CYBA (cytochrome b-245 alpha chain): ExTRI2; PMID 22807997
- FBP1 (fructose-bisphosphatase 1): ExTRI2; PMID 36232688
- CD99 (CD99 molecule (Xg blood group)): ExTRI2; PMID 31371417, 35422094
- IGF2BP2 (insulin like growth factor 2 mRNA binding protein 2): ExTRI2; PMID 37060505
- LIG4 (DNA ligase 4): ExTRI2; PMID 29784639
- HHEX (hematopoietically expressed homeobox): ExTRI2; PMID 28213513
- ACTA1 (actin alpha 1, skeletal muscle): ExTRI2; PMID 27511526
- PTK2 (protein tyrosine kinase 2): ExTRI2; PMID 28270436
- NOX4 (NADPH oxidase 4): ExTRI2; PMID 27666490
- IL6 (interleukin 6): ExTRI2; PMID 3242278
- ABL1 (ABL proto-oncogene 1, non-receptor tyrosine kinase): ExTRI2; PMID 20031210
- GPT (glutamic--pyruvic transaminase): ExTRI2; PMID 20807885
- RIPK1 (receptor interacting serine/threonine kinase 1): ExTRI2; PMID 30828789
- DUSP6 (dual specificity phosphatase 6): ExTRI2 (5 up, 0 down); PMID 22784513
- MAPK7 (mitogen-activated protein kinase 7): ExTRI2; PMID 21820407
- PIM1 (Pim-1 proto-oncogene, serine/threonine kinase): ExTRI2, SIGNOR (12 up, 2 down); PMID 15498859, 30017192, 27374090, 34504649, 17359372, 27099147, 31434952, 19687226 and 5 more
- MOGAT1 (monoacylglycerol O-acyltransferase 1): ExTRI2; PMID 12480250
- NFATC4 (nuclear factor of activated T cells 4): ExTRI2; PMID 21487043
- ITGAX (integrin subunit alpha X): ExTRI2; PMID 18977345
- CPA3 (carboxypeptidase A3): ExTRI2; PMID 29286103
- KMT2C (lysine methyltransferase 2C): ExTRI2; PMID 28940816
- SLA2 (Src like adaptor 2): ExTRI2; PMID 27458164
- HOXB2 (homeobox B2): ExTRI2; PMID 26482852
- SHC1 (SHC adaptor protein 1): ExTRI2; PMID 9529123
- GLI2 (GLI family zinc finger 2): ExTRI2; PMID 33254022
- IL2RG (interleukin 2 receptor subunit gamma): ExTRI2; PMID 23722894
- SOCS3 (suppressor of cytokine signaling 3): SIGNOR (2 up, 0 down); PMID 12468433
- HMMR (hyaluronan mediated motility receptor): ExTRI2; PMID 22829124
- USP22 (ubiquitin specific peptidase 22): SIGNOR (2 up, 0 down); PMID 26049753
- PALB2 (partner and localizer of BRCA2): ExTRI2; PMID 29784639
- AKT1 (AKT serine/threonine kinase 1): ExTRI2 (12 up, 3 down); PMID 20525753, 16266983, 21802138, 21820407, 24282218, 30250637, 20380868, 23263202 and 9 more
- SIRT1 (sirtuin 1): ExTRI2; PMID 24855208, 25280219
- DNTT (DNA nucleotidylexotransferase): ExTRI2; PMID 33091616
- EPHB2 (EPH receptor B2): ExTRI2 (3 up, 1 down); PMID 30250637, 21262971, 27458164, 15815726
- SAMHD1 (SAM and HD domain containing deoxynucleoside triphosphate triphosphohydrolase 1): ExTRI2; PMID 31778791
- MPZL2 (myelin protein zero like 2): ExTRI2; PMID 35249471
- VEGFA (vascular endothelial growth factor A): ExTRI2 (7 up, 0 down); PMID 22084166, 12531805, 19463770, 19388942
- STAT5B (signal transducer and activator of transcription 5B): ExTRI2; PMID 11455967
- MMP1 (matrix metallopeptidase 1): ExTRI2; PMID 26341390
- CBL (Cbl proto-oncogene): ExTRI2 (2 up, 0 down); PMID 9529123, 11455967
- TSC2 (TSC complex subunit 2): ExTRI2; PMID 33375770
- JAK2 (Janus kinase 2): ExTRI2; PMID 22829080
- RAC1 (Rac family small GTPase 1): ExTRI2; PMID 30975911
- REL (REL proto-oncogene, NF-kB subunit): ExTRI2; PMID 28090796
- DLX2 (distal-less homeobox 2): ExTRI2 (2 up, 0 down); PMID 21357706
- LZTR1 (leucine zipper like post translational regulator 1): ExTRI2; PMID 33375770
- RAF1 (Raf-1 proto-oncogene, serine/threonine kinase): ExTRI2 (2 up, 0 down); PMID 34298678, 16838337
- IL15 (interleukin 15): ExTRI2; PMID 29431743
- PARP1 (poly(ADP-ribose) polymerase 1): SIGNOR (2 up, 0 down); PMID 21228325
- CXCL8 (C-X-C motif chemokine ligand 8): ExTRI2; PMID 21487043
- CCND1 (cyclin D1): ExTRI2; PMID 33831397, 22117966
- CSF2RA (colony stimulating factor 2 receptor subunit alpha): ExTRI2; PMID 16418395
- MAP2K7 (mitogen-activated protein kinase kinase 7): ExTRI2 (2 up, 0 down); PMID 23176524, 24156425
- PCK2 (phosphoenolpyruvate carboxykinase 2, mitochondrial): ExTRI2; PMID 32319665

Repressed targets (77):
- CDX2 (caudal type homeobox 2): ExTRI2; PMID 23384906
- SLA (Src like adaptor): ExTRI2; PMID 23300935
- ADGRG1 (adhesion G protein-coupled receptor G1): ExTRI2; PMID 27063597
- SIRT7 (sirtuin 7): ExTRI2; PMID 32214204
- PTPA (protein phosphatase 2 phosphatase activator): ExTRI2; PMID 33568357
- DNAJB7 (DnaJ heat shock protein family (Hsp40) member B7): ExTRI2; PMID 25054004
- PTPRJ (protein tyrosine phosphatase receptor type J): ExTRI2; PMID 27666490
- DDX3X (DEAD-box helicase 3 X-linked): ExTRI2; PMID 33589748
- ERN1 (endoplasmic reticulum to nucleus signaling 1): ExTRI2; PMID 32565734
- ASH2L (ASH2 like, histone lysine methyltransferase complex subunit): ExTRI2; PMID 28185526
- BEX1 (brain expressed X-linked 1): ExTRI2; PMID 26046670
- CXCR4 (C-X-C motif chemokine receptor 4): ExTRI2 (3 up, 5 down); PMID 37849810, 36550214, 31434952, 15618475, 15054042, 37085610, 17315232
- WTAP (WT1 associated protein): ExTRI2 (0 up, 2 down); PMID 34105453
- IL10 (interleukin 10): ExTRI2 (0 up, 3 down); PMID 20018615
- NCAM1 (neural cell adhesion molecule 1): ExTRI2; PMID 19840439
- HDAC8 (histone deacetylase 8): ExTRI2 (0 up, 2 down); PMID 32315388
- GADD45A (growth arrest and DNA damage inducible alpha): ExTRI2 (0 up, 2 down); PMID 19151789
- GLI1 (GLI family zinc finger 1): ExTRI2 (1 up, 1 down); PMID 28418873, 37304485
- ROCK1 (Rho associated coiled-coil containing protein kinase 1): ExTRI2 (1 up, 4 down); PMID 25237195
- ENPP2 (ectonucleotide pyrophosphatase/phosphodiesterase 2): ExTRI2; PMID 23377000, 24608088
- CD44 (CD44 molecule (IN blood group)): ExTRI2; PMID 36163632
- MIR1299 (microRNA 1299): ExTRI2; PMID 31919040
- TNFRSF14 (TNF receptor superfamily member 14): ExTRI2; PMID 26377688
- BAX (BCL2 associated X, apoptosis regulator): ExTRI2 (1 up, 1 down); PMID 8916965, 30772520, 22422053
- IFI27 (interferon alpha inducible protein 27): ExTRI2; PMID 37817968
- PDCD5 (programmed cell death 5): ExTRI2; PMID 25687040
- HDAC3 (histone deacetylase 3): ExTRI2; PMID 35371279
- ZBTB16 (zinc finger and BTB domain containing 16): ExTRI2; PMID 14982881
- CDKN1A (cyclin dependent kinase inhibitor 1A): ExTRI2, SIGNOR (4 up, 2 down); PMID 15003515, 25053825
- INPP5D (inositol polyphosphate-5-phosphatase D): ExTRI2; PMID 36958526
- GDE1 (glycerophosphodiester phosphodiesterase 1): ExTRI2 (1 up, 1 down); PMID 32024878
- HNF4A (hepatocyte nuclear factor 4 alpha): ExTRI2; PMID 21779446
- CD52 (CD52 molecule): ExTRI2 (3 up, 1 down); PMID 34035227
- CD33 (CD33 molecule): ExTRI2 (1 up, 1 down); PMID 32460405
- ACVR1 (activin A receptor type 1): ExTRI2; PMID 38007585
- CD7 (CD7 molecule): ExTRI2 (1 up, 2 down); PMID 19840439, 20354824, 35123604, 32460405
- KLRC1 (killer cell lectin like receptor C1): ExTRI2; PMID 35246156
- RUNX3 (RUNX family transcription factor 3): ExTRI2 (3 up, 1 down); PMID 26475207, 29464028
- EIF4EBP1 (eukaryotic translation initiation factor 4E binding protein 1): ExTRI2 (1 up, 1 down); PMID 21067588, 30953928
- LPXN (leupaxin): ExTRI2; PMID 36056084
- AXL (AXL receptor tyrosine kinase): ExTRI2 (1 up, 1 down); PMID 34903841, 33777220
- RPS6 (ribosomal protein S6): ExTRI2; PMID 21067588
- SELE (selectin E): ExTRI2; PMID 37085610
- BAALC (BAALC binder of MAP3K1 and KLF4): ExTRI2; PMID 28830460, 35429905
- PDP1 (pyruvate dehydrogenase phosphatase catalytic subunit 1): ExTRI2; PMID 37935978
- CEBPA (CCAAT enhancer binding protein alpha): ExTRI2, SIGNOR (1 up, 9 down); PMID 14592841, 16146838, 15769897, 22150310, 17356133
- NOTCH1 (notch receptor 1): ExTRI2; PMID 22972921
- PRICKLE1 (prickle planar cell polarity protein 1): ExTRI2; PMID 34001134
- SH3TC2 (SH3 domain and tetratricopeptide repeats 2): ExTRI2; PMID 32637351
- GRB10 (growth factor receptor bound protein 10): ExTRI2; PMID 23246379
- MIR126 (microRNA 126): ExTRI2 (1 up, 1 down); PMID 35412895, 33589748
- ABCB1 (ATP binding cassette subfamily B member 1): ExTRI2 (1 up, 1 down); PMID 24030729, 22591177, 15384974, 12926083
- CD34 (CD34 molecule): ExTRI2; PMID 17598835
- PPP2CA (protein phosphatase 2 catalytic subunit alpha): ExTRI2; PMID 27329844
- FOXO1 (forkhead box O1): ExTRI2; PMID 24268349
- BIRC5 (baculoviral IAP repeat containing 5): ExTRI2 (1 up, 1 down); PMID 19411632
- BCL2 (BCL2 apoptosis regulator): ExTRI2 (2 up, 3 down); PMID 25053825, 22117966, 29240787, 22422053, 30772520, 17554384, 17105820
- PTPN6 (protein tyrosine phosphatase non-receptor type 6): ExTRI2, SIGNOR (2 up, 6 down); PMID 15574429
- DDIT4 (DNA damage inducible transcript 4): ExTRI2; PMID 30472492
- CDKN1B (cyclin dependent kinase inhibitor 1B): ExTRI2, SIGNOR (0 up, 4 down); PMID 14981546, 28522571
- HDAC4 (histone deacetylase 4): ExTRI2; PMID 27766571
- IL3RA (interleukin 3 receptor subunit alpha): ExTRI2 (2 up, 2 down); PMID 21332708, 33525388, 32460405
- NT5C2 (5'-nucleotidase, cytosolic II): ExTRI2; PMID 31778791
- DAPK1 (death associated protein kinase 1): ExTRI2 (0 up, 4 down); PMID 22096027
- SETBP1 (SET binding protein 1): ExTRI2; PMID 33956058
- GADD45G (growth arrest and DNA damage inducible gamma): ExTRI2 (0 up, 2 down); PMID 33945602
- COL11A2 (collagen type XI alpha 2 chain): ExTRI2; PMID 25053825
- VDR (vitamin D receptor): ExTRI2; PMID 19880182
- CXCL12 (C-X-C motif chemokine ligand 12): ExTRI2 (0 up, 2 down); PMID 21868571
- RPS6KB1 (ribosomal protein S6 kinase B1): ExTRI2; PMID 21067588
- PTK2B (protein tyrosine kinase 2 beta): ExTRI2; PMID 36056084
- CEBPB (CCAAT enhancer binding protein beta): ExTRI2, SIGNOR (0 up, 5 down); PMID 16146838, 26055960
- RUNX1 (RUNX family transcription factor 1): ExTRI2 (3 up, 1 down); PMID 26590920, 26055960, 28213513
- SPI1 (Spi-1 proto-oncogene): ExTRI2, SIGNOR (1 up, 12 down); PMID 14592841, 16146838, 26055960, 15769897, 16418395, 17356133
- MTSS1 (MTSS I-BAR domain containing 1): ExTRI2 (0 up, 2 down); PMID 25996952
- PPP1R12A (protein phosphatase 1 regulatory subunit 12A): ExTRI2; PMID 25237195
- BCL2L11 (BCL2 like 11): ExTRI2, SIGNOR (0 up, 7 down); PMID 14981546, 32396937, 25053825, 31756944, 34024909

Targets with no sign in the literature, given a positive sign by the database's default rules (36):
- ABCC1 (ATP binding cassette subfamily C member 1 (ABCC1 blood group)): ExTRI2; PMID 24030729
- ARHGAP5 (Rho GTPase activating protein 5): ExTRI2; PMID 32547322
- ART3 (ADP-ribosyltransferase 3 (inactive)): ExTRI2; PMID 24608088
- ASXL1 (ASXL transcriptional regulator 1): ExTRI2; PMID 35922444
- BTK (Bruton tyrosine kinase): ExTRI2; PMID 26292723
- CDC25C (cell division cycle 25C): ExTRI2; PMID 27919943
- CDK6 (cyclin dependent kinase 6): ExTRI2; PMID 27099147
- DNMT3A (DNA methyltransferase 3 alpha): ExTRI2; PMID 35922444
- DOCK2 (dedicator of cytokinesis 2): ExTRI2; PMID 29179430
- ERG (ETS transcription factor ERG): ExTRI2; PMID 28584213
- EZH2 (enhancer of zeste 2 polycomb repressive complex 2 subunit): ExTRI2; PMID 32668024
- EZR (ezrin): ExTRI2; PMID 23009217
- FST (follistatin): ExTRI2; PMID 32134197, 32767634
- GAB2 (GRB2 associated binding protein 2): ExTRI2; PMID 34903841
- GATA2 (GATA binding protein 2): ExTRI2; PMID 28830460
- GFRA2 (GDNF family receptor alpha 2): ExTRI2; PMID 34903841
- GSK3B (glycogen synthase kinase 3 beta): ExTRI2; PMID 33831397, 36739272
- HOXA9 (homeobox A9): ExTRI2; PMID 30250637
- IL7R (interleukin 7 receptor): ExTRI2; PMID 26852660
- IRF8 (interferon regulatory factor 8): ExTRI2; PMID 18342552
- KDR (kinase insert domain receptor): ExTRI2; PMID 19388942
- MEIS1 (Meis homeobox 1): ExTRI2; PMID 28830460, 30250637
- NFATC1 (nuclear factor of activated T cells 1): ExTRI2; PMID 25976987
- NPM1 (nucleophosmin 1): ExTRI2; PMID 35922444
- PBK (PDZ binding kinase): ExTRI2; PMID 26450903
- PIK3CA (phosphatidylinositol-4,5-bisphosphate 3-kinase catalytic subunit alpha): ExTRI2; PMID 32547322
- PRUNE2 (prune homolog 2 with BCH domain): ExTRI2; PMID 24608088
- PTPN11 (protein tyrosine phosphatase non-receptor type 11): ExTRI2; PMID 35922444
- PTPRU (protein tyrosine phosphatase receptor type U): ExTRI2; PMID 22784513
- RGL4 (ral guanine nucleotide dissociation stimulator like 4): ExTRI2; PMID 32754299
- RPS6KA3 (ribosomal protein S6 kinase A3): ExTRI2; PMID 28914261
- SF3B1 (splicing factor 3b subunit 1): ExTRI2; PMID 34272482, 34002025
- SHKBP1 (SH3KBP1 binding protein 1): ExTRI2; PMID 21339757
- SPNS3 (SPNS lysolipid transporter 3, sphingosine-1-phosphate (putative)): ExTRI2; PMID 34608834
- SRC (SRC proto-oncogene, non-receptor tyrosine kinase): ExTRI2; PMID 23009217, 30686755
- TRIB2 (tribbles pseudokinase 2): ExTRI2; PMID 24708856

Regulator: FLT3 (fms related receptor tyrosine kinase 3)
